RHEA:13401: farnesol 2-isomerase

Enzyme classification: EC 5.2.1.9, farnesol 2-isomerase
Equation: (2E,6E)-farnesol = (2Z,6E)-farnesol
Left side:
- (2E,6E)-farnesol [(2-trans,6-trans)-farnesol]: CHEBI:16619; formula C15H26O, charge 0; SMILES CC(C)=CCC/C(C)=C/CC/C(C)=C/CO
Right side:
- (2Z,6E)-farnesol [(2-cis,6-trans)-farnesol]: CHEBI:16774; formula C15H26O, charge 0; SMILES CC(C)=CCC/C(C)=C/CC/C(C)=C\CO
Reaction SMILES (left to right): CC(C)=CCC/C(C)=C/CC/C(C)=C/CO>>CC(C)=CCC/C(C)=C/CC/C(C)=C\CO
Status: approved, chemically balanced.
Gene Ontology function: GO:0047885 farnesol 2-isomerase activity
Cross-references: MetaCyc FARNESOL-2-ISOMERASE-RXN; KEGG R03265
Comment: Published in: Anastasis, P., Freer, I., Gilmore, C., Mackie, H., Overton, K., Picken, D. and Swanson, S. Biosynthesis of gamma-bisabolene in tissue-cultures of Andrographis paniculata. Can. J. Chem. 62 (1984) 2079–2088.
